Organism: Homo sapiens

Regulation collected from pathway and interaction resources:
AR (Androgen receptor) regulates transcription of [this gene product] [HTRIdb; PMID 20610535]

Intercellular roles and location: intracellular, transmembrane, transmembrane predicted

Target: NXPE2
Identifier: Q96DL1
Protein name: NXPE family member 2